Pathway: L-methionine biosynthesis via salvage pathway
Organism: Naegleria gruberi (Amoeba)

Class: Amino-acid biosynthesis

Sub-pathway: L-methionine from S-methyl-5-thio-alpha-D-ribose 1-phosphate
Step 1 of 6: Methylthioribose-1-phosphate isomerase, gene NAEGRDRAFT_32363, UniProt D2VAA9, EC 5.3.1.23
  5-(methylsulfanyl)-alpha-D-ribose 1-phosphate = 5-(methylsulfanyl)-D-ribulose 1-phosphate [RHEA:19989]
  Location: Cytoplasm. Nucleus
  Evidence for the pathway: by sequence model
Step 2 of 6: Probable methylthioribulose-1-phosphate dehydratase, gene NAEGRDRAFT_70372, UniProt D2VN51, EC 4.2.1.109
  5-(methylsulfanyl)-D-ribulose 1-phosphate = 5-methylsulfanyl-2,3-dioxopentyl phosphate + H2O [RHEA:15549]
  Cofactors: Zn(2+)
  Location: Cytoplasm
  Evidence for the pathway: by sequence model
Step 3 of 6: Enolase-phosphatase E1, gene NAEGRDRAFT_60166, UniProt D2UYP1, EC 3.1.3.77
  5-methylsulfanyl-2,3-dioxopentyl phosphate + H2O = 1,2-dihydroxy-5-(methylsulfanyl)pent-1-en-3-one + phosphate [RHEA:21700]
  Cofactors: Mg(2+)
  Location: Cytoplasm. Nucleus
  Function: Bifunctional enzyme that catalyzes the enolization of 2,3-diketo-5-methylthiopentyl-1-phosphate (DK-MTP-1-P) into the intermediate 2-hydroxy-3-keto-5-methylthiopentenyl-1-phosphate (HK-MTPenyl-1-P), which is then dephosphorylated to form the acireductone 1,2-dihydroxy-3-keto-5-methylthiopentene (DHK-MTPene).
  Evidence for the pathway: by sequence model
Step 4 of 6: Enolase-phosphatase E1, gene NAEGRDRAFT_60166, UniProt D2UYP1, EC 3.1.3.77
  5-methylsulfanyl-2,3-dioxopentyl phosphate + H2O = 1,2-dihydroxy-5-(methylsulfanyl)pent-1-en-3-one + phosphate [RHEA:21700]
  Cofactors: Mg(2+)
  Location: Cytoplasm. Nucleus
  Function: Bifunctional enzyme that catalyzes the enolization of 2,3-diketo-5-methylthiopentyl-1-phosphate (DK-MTP-1-P) into the intermediate 2-hydroxy-3-keto-5-methylthiopentenyl-1-phosphate (HK-MTPenyl-1-P), which is then dephosphorylated to form the acireductone 1,2-dihydroxy-3-keto-5-methylthiopentene (DHK-MTPene).
  Evidence for the pathway: by sequence model
